EC 4.1.1.77: 2-oxo-3-hexenedioate decarboxylase

Reaction catalysed:
- (3E)-2-oxohex-3-enedioate + H(+) = 2-oxopent-4-enoate + CO2
Other names: 4-oxalocrotonate carboxy-lyase; 4-oxalocrotonate decarboxylase
Comments:
- Involved in the meta-cleavage pathway for the degradation of phenols, modified phenols and catechols.
- The enzyme has been reported to accept multiple tautomeric forms.
- However, careful analysis of the stability of the different tautomers, as well as characterization of the enzyme that produces its substrate, EC 5.3.2.6, showed that the actual substrate for the enzyme is (3E)-2-oxohex-3-enedioate.
Class: Lyases (EC 4.-.-.-) > Carbon-carbon lyases (EC 4.1.-.-) > Carboxy-lyases (EC 4.1.1.-)
Rhea reactions: (3E)-2-oxohex-3-enedioate + H(+) = 2-oxopent-4-enoate + CO2 (RHEA:24260)
Cofactors recorded on its proteins: Mg(2+) (2), Mn(2+) (2)
Pathways recorded on its proteins:
- Aromatic compound metabolism; benzoate degradation via hydroxylation (1)
- Aromatic compound metabolism; catechol degradation (1)

Swiss-Prot proteins (3 in 3 organisms):
- Pseudomonas putida (Arthrobacter siderocapsulatus): xylI (P49155)
- Pseudomonas sp: amnE (Q9KWS3)
- Pseudomonas sp. (strain CF600): dmpH (P49156)
